Relations of Homo sapiens DENND3 in Comparative Toxicogenomics Database, through Pathway Commons
Pathway Commons computed the links between genes from records about chemicals. Many just mean that two genes share a chemical or a treatment in the cited papers.

DENND3 has its expression controlled by INS [PMID 28628672].
DENND3 is affected by (-)-epigallocatechin 3-gallate [PMID 22079256]; 17beta-estradiol [PMID 22217510]; 2,3,7,8-tetrachlorodibenzodioxine [PMID 22574217, 34747641]; 3-isobutyl-1-methyl-7H-xanthine [PMID 28628672]; 4,4'-sulfonyldiphenol [PMID 28628672]; Aflatoxin B2 alpha [PMID 30157460]; Arsenic [PMID 25304211]; BKM120 [PMID 36139627]; CGP 52608 [PMID 28238834]; N(alpha)-methyl-L-tryptophan [PMID 31054353]; Resveratrol [PMID 23557933]; Zinc deficiency [PMID 18593933]; acrolein [PMID 32699268, 32845096]; aflatoxin B1 [PMID 30157460]; all-trans-retinoic acid [PMID 16054129, 33167477]; alpha-pinene [PMID 32699268]; amosite asbestos [PMID 29626692]; benzo[a]pyrene [PMID 21569818, 22228805, 27901495, 32234424, 32417428]; bisphenol A [PMID 28628672, 31601247]; bisphenol F [PMID 28628672]; chromium(6+) [PMID 30690063]; coumarin [PMID 35688186]; deguelin [PMID 33512557]; dexamethasone [PMID 28628672]; indometacin [PMID 28628672].
DENND3 is affected by methyl methanesulfonate [PMID 23649840]; norethisterone acetate [PMID 22217510]; ozone [PMID 32699268, 32845096, 35430440]; picoxystrobin [PMID 33512557]; potassium chromate [PMID 22079256, 22714537]; pyrimidifen [PMID 33512557]; silicon dioxide [PMID 25895662]; sodium arsenite [PMID 29301061]; sotorasib [PMID 36139627]; sulforaphane [PMID 31838189]; tert-butyl hydroperoxide [PMID 15336504]; testosterone [PMID 33359661]; trametinib [PMID 36139627]; tris(2-butoxyethyl) phosphate [PMID 29024780]; urethane [PMID 28818685]; volatile organic compound [PMID 32699268].
DENND3 is in a complex with RORA.